One subsystem of OptFlux repository model iCY1106, a genome-scale metabolic model of an organism that the file does not name: 12 reactions and 4 genes.

1. hydroxymethylpyrimidine kinase, EC 2.7.1.49
   adenosine 5'-triphosphate + Toxopyrimidine => H+ + adenosine 5'-diphosphate + 4-Amino-2-methyl-5-phosphomethylpyrimidine  (mitochondrion)
   Genes: MA-153-435

2. phosphomethylpyrimidine kinase, EC 2.7.4.7
   adenosine 5'-triphosphate + 4-Amino-2-methyl-5-phosphomethylpyrimidine => adenosine 5'-diphosphate + 4-amino-2-methyl-5-diphosphonatomethylpyrimidine  (mitochondrion)
   Genes: MA-153-435

3. cysteine desulfurase, EC 2.8.1.7
   l-cysteine + [Enzyme]-cysteine <=> L-alanine + [Enzyme]-S-sulfanylcysteine  (mitochondrion)
   Genes: MA-303-40

4. thiamine biosynthesis protein ThiC, EC 4.1.99.17
   H+ + 5-amino-1-(5-phospho-d-ribosyl)imidazole => orthophosphate + acetate + Toxopyrimidine  (cytoplasm)

5. hydroxymethylpyrimidine kinase, EC 2.7.1.49
   adenosine 5'-triphosphate + Toxopyrimidine => H+ + adenosine 5'-diphosphate + 4-Amino-2-methyl-5-phosphomethylpyrimidine  (cytoplasm)
   Genes: MA-153-435

6. phosphomethylpyrimidine kinase, EC 2.7.4.7
   adenosine 5'-triphosphate + 4-Amino-2-methyl-5-phosphomethylpyrimidine => adenosine 5'-diphosphate + 4-amino-2-methyl-5-diphosphonatomethylpyrimidine  (cytoplasm)
   Genes: MA-153-435

7. thiamine-phosphate diphosphorylase, EC 2.5.1.3
   2 H+ + 4-amino-2-methyl-5-diphosphonatomethylpyrimidine + 4-Methyl-5-(2-phosphoethyl)-thiazole <=> diphosphate + Thiamin monophosphate  (cytoplasm)
   Genes: MA-153-434

8. unknown, EC 3.1.3.-
   H+ + H2O + Thiamin monophosphate => orthophosphate + thiamin  (cytoplasm)

9. unknown, EC 3.5.99.2
   H2O + thiamin <=> H+ + Toxopyrimidine + 5-(2-Hydroxyethyl)-4-methylthiazole  (cytoplasm)

10. Hydroxyethylthiazole kinase, EC 2.7.1.50
   adenosine 5'-triphosphate + 5-(2-Hydroxyethyl)-4-methylthiazole => H+ + adenosine 5'-diphosphate + 4-Methyl-5-(2-phosphoethyl)-thiazole  (cytoplasm)
   Genes: MA-153-434

11. thiamine diphosphokinase, EC 2.7.6.2
   adenosine 5'-triphosphate + thiamin => H+ + adenosine 5'-monophosphate + thiamin diphosphate  (cytoplasm)
   Genes: MA-120-599

12. thiamine diphosphokinase, EC 2.7.6.2
   adenosine 5'-triphosphate + thiamin diphosphate => adenosine 5'-diphosphate + thiamin triphosphate  (cytoplasm)
   Genes: MA-120-599

Subsystem: Metabolism of Cofactors and Vitamins:Thiamine metabolism